# pectin degradation locus of Bacteroides ovatus (PUL0529)

Experimentally studied polysaccharide utilization locus (dbCAN-PUL).
Substrate: pectin
Direction: degradation
Organism: Bacteroides ovatus
Genome: NZ_CP012938.1, 5623780-5679732
Loci: Bovatus_04357-Bovatus_04384
Evidence: microarray, qPCR, RNA-seq, reducing-sugar assay, growth assay
PMID: 22205877+39892338
CAZyme families: CE12|CE8,CE8,GH105,GH28,GH3,GH43_10|CBM91,PL1_2
Paper: Recognition and degradation of plant cell wall polysaccharides by two human gut symbionts. 22205877, PLoS Biol. 2011 Dec;9(12):e1001221. doi: 10.1371/journal.pbio.1001221. Epub 2011 Dec 20.

Symbiotic bacteria inhabiting the human gut have evolved under intense pressure to utilize complex carbohydrates, primarily plant cell wall glycans in our diets. These polysaccharides are not digested by human enzymes, but are processed to absorbable short chain fatty acids by gut bacteria. The Bacteroidetes, one of two dominant bacterial phyla in the adult gut, possess broad glycan-degrading abilities. These species use a series of membrane protein complexes, termed Sus-like systems, for catabolism of many complex carbohydrates. However, the role of these systems in degrading the chemically diverse repertoire of plant cell wall glycans remains unknown. Here we show that two closely related human gut Bacteroides, B. thetaiotaomicron and B. ovatus, are capable of utilizing nearly all of the major plant and host glycans, including rhamnogalacturonan II, a highly complex polymer thought to be recalcitrant to microbial degradation. Transcriptional profiling and gene inactivation experiments revealed the identity and specificity of the polysaccharide utilization loci (PULs) that encode individual Sus-like systems that target various plant polysaccharides. Comparative genomic analysis indicated that B. ovatus possesses several unique PULs that enable degradation of hemicellulosic polysaccharides, a phenotype absent from B. thetaiotaomicron. In contrast, the B. thetaiotaomicron genome has been shaped by increased numbers of PULs involved in metabolism of host mucin O-glycans, a phenotype that is undetectable in B. ovatus. Binding studies of the purified sensor domains of PUL-associated hybrid two-component systems in conjunction with transcriptional analyses demonstrate that complex oligosaccharides provide the regulatory cues that induce PUL activation and that each PUL is highly specific for a defined cell wall polymer. These results provide a view of how these species have diverged into different carbohydrate niches by evolving genes that target unique suites of available polysaccharides, a theme that likely applies to disparate bacteria from the gut and other habitats.

Genes in order:

Bovatus_RS21315, 1-1200 (+): CAZyme, GH105
Bovatus_RS21320, 1210-2181 (+): CAZyme, CE8
Bovatus_RS21325, 2541-4289 (+): CAZyme, CE12 + CE8
Bovatus_RS21330, 4455-8990 (+): transcription factor, HTH_AraC,DBD-SUPERFAMILY + 0035607
Bovatus_RS21335, 9135-10631 (-): CAZyme, PL1_2
Bovatus_RS21340, 10667-12328 (-): CAZyme, PL1_2
Bovatus_RS21345, 12360-13943 (-): CAZyme, PL1_2
Bovatus_RS21350, 14037-15665 (-): CAZyme, CE8
Bovatus_RS21355, 15750-17669 (-): DUF5123 domain-containing protein
Bovatus_RS21360, 17685-19592 (-): RagB/SusD family nutrient uptake outer membrane protein
Bovatus_RS21365, 19618-22875 (-): transporter, TC 1.B.14.6.1
Bovatus_RS21370, 23222-24016 (+): transporter, TC 9.B.116.3.2
Bovatus_RS21375, 24020-24838 (+): transcription factor, LytTR
Bovatus_RS21380, 24957-26486 (+): CAZyme, PL1_2
Bovatus_RS21385, 26882-27766 (+): hypothetical protein
Bovatus_RS21390, 27779-29584 (+): DUF4957 domain-containing protein
Bovatus_RS21395, 29619-32006 (+): CAZyme, PL1_2
Bovatus_RS21400, 32051-35263 (+): transporter, TC 1.B.14.6.1
Bovatus_RS21405, 35289-37190 (+): transporter, TC 8.A.46.1.3
Bovatus_RS21410, 37211-38863 (+): DUF5123 domain-containing protein
Bovatus_RS21415, 38919-40775 (+): hypothetical protein
Bovatus_RS21420, 40817-43228 (+): CAZyme, CE8
Bovatus_RS21425, 43254-44828 (+): CAZyme, GH28
Bovatus_RS21430, 45552-48143 (-): CAZyme, GH3
Bovatus_RS21435, 48482-50488 (+): CAZyme, GH43_10 + CBM91
Bovatus_RS21440, 50712-51479 (+): class I SAM-dependent methyltransferase
Bovatus_RS21445, 51613-55953 (-): transcription factor, HTH_AraC,HTH_AraC,DBD-SUPERFAMILY + 0036286,DBD-SUPERFAMILY + 0035607